# SNX10
Organism: Homo sapiens

Complexes listed under this subunit:
1. SNX10 x2 [PDB; PDB:4pzg, PDB:4on3, PDB:6kok]